Chlorpyrifos (part 7 of 8)
Rattus norvegicus, Comparative Toxicogenomics Database, MeSH D004390

- Chlorpyrifos results in increased inflammatory response, in Prostate (PMID 33586219)
- Chlorpyrifos results in increased inflammatory response, in Seminal Vesicles (PMID 33586219)
- Chlorpyrifos results in increased inflammatory response, in Liver (PMID 33908150)
- Chlorpyrifos results in increased inflammatory response, in Kidney (PMID 33908150)
- Hesperidin inhibits the reaction [Chlorpyrifos results in increased inflammatory response], in Liver (PMID 33908150)
- Hesperidin inhibits the reaction [Chlorpyrifos results in increased inflammatory response], in Kidney (PMID 33908150)
- [iprodione co-treated with Chlorpyrifos] results in increased inflammatory response, in Epididymis (PMID 33586219)
- [iprodione co-treated with Chlorpyrifos] results in increased inflammatory response, in Prostate (PMID 33586219)
- [iprodione co-treated with Chlorpyrifos] results in increased inflammatory response, in Seminal Vesicles (PMID 33586219)
- 3-(indol-3-yl)propionic acid inhibits the reaction [Chlorpyrifos results in decreased lactate dehydrogenase activity], in Testis (PMID 34678318)
- Chlorpyrifos results in decreased lactate dehydrogenase activity, in Testis (PMID 34678318)
- Chlorpyrifos results in increased lactate dehydrogenase activity, in Testis (PMID 23364943)
- Chlorpyrifos results in increased L-aspartate:2-oxoglutarate aminotransferase activity, in Serum (PMID 33908150)
- Hesperidin inhibits the reaction [Chlorpyrifos results in increased L-aspartate:2-oxoglutarate aminotransferase activity], in Serum (PMID 33908150)
- Chlorpyrifos affects L-dopa metabolic process, in Corpus Striatum (PMID 29859868)
- [Chlorpyrifos affects L-dopa metabolic process] which results in decreased abundance of 3,4-Dihydroxyphenylacetic Acid, in Corpus Striatum (PMID 29859868)
- Chlorpyrifos results in increased learning (PMID 32387648)
- [alpha-Tocopherol co-treated with Curcumin] inhibits the reaction [Chlorpyrifos results in increased leukocyte migration involved in inflammatory response], in Lung (PMID 25233897)
- [Chlorpyrifos co-treated with iprodione] results in increased leukocyte migration involved in inflammatory response, in Seminal Vesicles (PMID 34060014)
- [Chlorpyrifos co-treated with iprodione] results in increased leukocyte migration involved in inflammatory response, in Epididymis (PMID 34060014)
- Chlorpyrifos results in increased leukocyte migration involved in inflammatory response, in Seminal Vesicles (PMID 34060014)
- Chlorpyrifos results in increased leukocyte migration involved in inflammatory response, in Prostate (PMID 34060014)
- Chlorpyrifos results in increased leukocyte migration involved in inflammatory response, in Epididymis (PMID 34060014)
- Chlorpyrifos results in increased leukocyte migration involved in inflammatory response, in Lung (PMID 25233897)
- Chlorpyrifos results in increased leukocyte migration involved in inflammatory response, in Endometrium (PMID 39419344)
- Curcumin inhibits the reaction [Chlorpyrifos results in increased leukocyte migration involved in inflammatory response], in Lung (PMID 25233897)
- Chlorpyrifos results in decreased Leydig cell proliferation, in Testis, Leydig Cells (PMID 38522820)
- 3-(indol-3-yl)propionic acid inhibits the reaction [[Chlorpyrifos affects lipid catabolic process] which results in increased abundance of Malondialdehyde], in Hypothalamus (PMID 34678318)
- 3-(indol-3-yl)propionic acid inhibits the reaction [[Chlorpyrifos affects lipid catabolic process] which results in increased abundance of Malondialdehyde], in Epididymis (PMID 34678318)
- 3-(indol-3-yl)propionic acid inhibits the reaction [[Chlorpyrifos affects lipid catabolic process] which results in increased abundance of Malondialdehyde], in Testis (PMID 34678318)
- Acetylcysteine inhibits the reaction [[Chlorpyrifos affects lipid catabolic process] which results in increased abundance of Malondialdehyde], in Serum (PMID 34425170)
- Chlorpyrifos affects lipid catabolic process, in Liver (PMID 32096903, 33908150)
- Chlorpyrifos affects lipid catabolic process, in Brain (PMID 30497708, 32006337)
- Chlorpyrifos affects lipid catabolic process, in Testis (PMID 33586219, 34678318)
- Chlorpyrifos affects lipid catabolic process, in Kidney (PMID 33908150)
- Chlorpyrifos affects lipid catabolic process, in Hypothalamus (PMID 34678318)
- Chlorpyrifos affects lipid catabolic process, in Epididymis (PMID 34678318)
- Chlorpyrifos affects lipid catabolic process, in Serum (PMID 34425170)
- [Chlorpyrifos affects lipid catabolic process] which results in increased abundance of Malondialdehyde, in Liver (PMID 32096903, 33908150)
- [Chlorpyrifos affects lipid catabolic process] which results in increased abundance of Malondialdehyde, in Brain (PMID 30497708, 32006337)
- [Chlorpyrifos affects lipid catabolic process] which results in increased abundance of Malondialdehyde, in Testis (PMID 33586219, 34678318)
- [Chlorpyrifos affects lipid catabolic process] which results in increased abundance of Malondialdehyde, in Kidney (PMID 33908150)
- [Chlorpyrifos affects lipid catabolic process] which results in increased abundance of Malondialdehyde, in Hypothalamus (PMID 34678318)
- [Chlorpyrifos affects lipid catabolic process] which results in increased abundance of Malondialdehyde, in Epididymis (PMID 34678318)
- [Chlorpyrifos affects lipid catabolic process] which results in increased abundance of Malondialdehyde, in Serum (PMID 34425170)
- Chlorpyrifos promotes the reaction [[cypermethrin affects lipid catabolic process] which results in increased abundance of Malondialdehyde], in Brain (PMID 32006337)
- Chlorpyrifos promotes the reaction [[iprodione affects lipid catabolic process] which results in increased abundance of Malondialdehyde], in Testis (PMID 33586219)
- Chlorpyrifos results in increased lipid catabolic process, in Brain (PMID 28373059)
- Chlorpyrifos results in increased lipid catabolic process, in Ovary (PMID 28373059)
- Chlorpyrifos results in increased lipid catabolic process, in Uterus (PMID 28373059)
- Chlorpyrifos results in increased lipid catabolic process, in Mesencephalon (PMID 30267645)
- Chlorpyrifos results in increased lipid catabolic process, in Cerebrum (PMID 30267645)
- Chlorpyrifos results in increased lipid catabolic process, in Cerebellum (PMID 30267645)
- Chlorpyrifos results in increased lipid catabolic process, in PC12 Cells (PMID 30758894)
- cypermethrin promotes the reaction [[Chlorpyrifos affects lipid catabolic process] which results in increased abundance of Malondialdehyde], in Brain (PMID 32006337)
- diphenyldiselenide inhibits the reaction [Chlorpyrifos results in increased lipid catabolic process], in Mesencephalon (PMID 30267645)
- diphenyldiselenide inhibits the reaction [Chlorpyrifos results in increased lipid catabolic process], in Cerebrum (PMID 30267645)
- diphenyldiselenide inhibits the reaction [Chlorpyrifos results in increased lipid catabolic process], in Cerebellum (PMID 30267645)
- Edaravone inhibits the reaction [Chlorpyrifos results in increased lipid catabolic process], in PC12 Cells (PMID 30758894)
- Eugenol inhibits the reaction [[Chlorpyrifos affects lipid catabolic process] which results in increased abundance of Malondialdehyde], in Liver (PMID 32096903)
- gingerol inhibits the reaction [Chlorpyrifos results in increased lipid catabolic process], in Brain (PMID 28373059)
- gingerol inhibits the reaction [Chlorpyrifos results in increased lipid catabolic process], in Ovary (PMID 28373059)
- gingerol inhibits the reaction [Chlorpyrifos results in increased lipid catabolic process], in Uterus (PMID 28373059)
- Hesperidin inhibits the reaction [[Chlorpyrifos affects lipid catabolic process] which results in increased abundance of Malondialdehyde], in Liver (PMID 33908150)
- Hesperidin inhibits the reaction [[Chlorpyrifos affects lipid catabolic process] which results in increased abundance of Malondialdehyde], in Kidney (PMID 33908150)
- iprodione promotes the reaction [[Chlorpyrifos affects lipid catabolic process] which results in increased abundance of Malondialdehyde], in Testis (PMID 33586219)
- kaempferol inhibits the reaction [[Chlorpyrifos affects lipid catabolic process] which results in increased abundance of Malondialdehyde], in Brain (PMID 30497708)
- NFE2L2 protein affects the reaction [Chlorpyrifos results in increased lipid catabolic process], in PC12 Cells (PMID 30758894)
- NFE2L2 protein affects the reaction [Edaravone inhibits the reaction [Chlorpyrifos results in increased lipid catabolic process]], in PC12 Cells (PMID 30758894)
- alpha-Tocopherol inhibits the reaction [[Chlorpyrifos results in increased lipid oxidation] which results in increased abundance of Lipid Peroxides], in Lung (PMID 25233897)
- [Chlorpyrifos affects lipid oxidation] which results in increased abundance of Malondialdehyde, in Liver (PMID 27268782)
- [Chlorpyrifos affects lipid oxidation] which results in increased abundance of Malondialdehyde, in Kidney (PMID 27268782)
- [Chlorpyrifos affects lipid oxidation] which results in increased abundance of Malondialdehyde, in Spleen (PMID 27268782)
- [[Chlorpyrifos co-treated with carbendazim] affects lipid oxidation] which results in increased abundance of Malondialdehyde, in Liver (PMID 27268782)
- [[Chlorpyrifos co-treated with carbendazim] affects lipid oxidation] which results in increased abundance of Malondialdehyde, in Kidney (PMID 27268782)
- [[Chlorpyrifos co-treated with carbendazim] affects lipid oxidation] which results in increased abundance of Malondialdehyde, in Spleen (PMID 27268782)
- [Chlorpyrifos co-treated with Dimethoate] results in increased lipid oxidation, in Serum (PMID 39419344)
- [[Chlorpyrifos co-treated with Dimethoate] results in increased lipid oxidation] which results in increased abundance of Malondialdehyde, in Serum (PMID 39419344)
- Chlorpyrifos results in increased lipid oxidation, in Testis (PMID 23172834, 31823260)
- Chlorpyrifos results in increased lipid oxidation, in Liver (PMID 29667781)
- Chlorpyrifos results in increased lipid oxidation, in Lymphocytes (PMID 27941166)
- Chlorpyrifos results in increased lipid oxidation, in Lung (PMID 25233897)
- Chlorpyrifos results in increased lipid oxidation, in Serum (PMID 39419344)
- [Chlorpyrifos results in increased lipid oxidation] which results in increased abundance of Lipid Peroxides, in Testis (PMID 31823260)
- [Chlorpyrifos results in increased lipid oxidation] which results in increased abundance of Lipid Peroxides, in Lung (PMID 25233897)
- [Chlorpyrifos results in increased lipid oxidation] which results in increased abundance of Malondialdehyde, in Liver (PMID 29667781)
- [Chlorpyrifos results in increased lipid oxidation] which results in increased abundance of Malondialdehyde, in Serum (PMID 39419344)
- [Chlorpyrifos results in increased lipid oxidation] which results in increased abundance of Thiobarbituric Acid Reactive Substances, in Lymphocytes (PMID 27941166)
- [Curcumin co-treated with alpha-Tocopherol] inhibits the reaction [[Chlorpyrifos results in increased lipid oxidation] which results in increased abundance of Lipid Peroxides], in Lung (PMID 25233897)
- Curcumin inhibits the reaction [[Chlorpyrifos results in increased lipid oxidation] which results in increased abundance of Lipid Peroxides], in Lung (PMID 25233897)
- Glutathione inhibits the reaction [Chlorpyrifos results in increased lipid oxidation], in Testis (PMID 23172834)
- Plant Extracts inhibits the reaction [Chlorpyrifos results in increased lipid oxidation], in Testis (PMID 31823260)
- Plant Extracts inhibits the reaction [[Chlorpyrifos results in increased lipid oxidation] which results in increased abundance of Lipid Peroxides], in Testis (PMID 31823260)
- Polylactic Acid-Polyglycolic Acid Copolymer promotes the reaction [Quercetin inhibits the reaction [Chlorpyrifos results in increased lipid oxidation]], in Liver (PMID 29667781)
- Polylactic Acid-Polyglycolic Acid Copolymer promotes the reaction [Quercetin inhibits the reaction [[Chlorpyrifos results in increased lipid oxidation] which results in increased abundance of Malondialdehyde]], in Liver (PMID 29667781)
- Quercetin inhibits the reaction [Chlorpyrifos results in increased lipid oxidation], in Liver (PMID 29667781)
- Quercetin inhibits the reaction [[Chlorpyrifos results in increased lipid oxidation] which results in increased abundance of Malondialdehyde], in Liver (PMID 29667781)
- Chlorpyrifos results in decreased locomotion (PMID 32387648)
- acetovanillone analog inhibits the reaction [Chlorpyrifos results in decreased locomotion involved in locomotory behavior] (PMID 29859868)
- Alprazolam inhibits the reaction [Chlorpyrifos results in increased locomotion involved in locomotory behavior] (PMID 31618664)
- Chlorpyrifos affects locomotion involved in locomotory behavior (PMID 30267645)
- Chlorpyrifos inhibits the reaction [Scopolamine results in increased locomotion involved in locomotory behavior] (PMID 31618664)
- Chlorpyrifos results in decreased locomotion involved in locomotory behavior (PMID 29859868)
- Chlorpyrifos results in increased locomotion involved in locomotory behavior (PMID 31618664)
- diphenyldiselenide inhibits the reaction [Chlorpyrifos affects locomotion involved in locomotory behavior] (PMID 30267645)
- ezogabine affects the reaction [[Pyridostigmine Bromide co-treated with DEET co-treated with Permethrin co-treated with Chlorpyrifos] results in decreased locomotion involved in locomotory behavior] (PMID 29803855)
- [Pyridostigmine Bromide co-treated with DEET co-treated with Permethrin co-treated with Chlorpyrifos] results in decreased locomotion involved in locomotory behavior (PMID 29803855)
- Chlorpyrifos affects male mating behavior (PMID 34060014)
- [Chlorpyrifos co-treated with iprodione] affects male mating behavior (PMID 34060014)
- Chlorpyrifos results in increased mammary gland alveolus development, in Mammary Glands, Animal (PMID 26518068)
- Chlorpyrifos results in increased mammary gland duct morphogenesis, in Mammary Glands, Animal (PMID 26518068)
- Berberine inhibits the reaction [Chlorpyrifos results in increased membrane lipid catabolic process], in Hippocampus (PMID 35439518)
- Chlorpyrifos results in increased membrane lipid catabolic process, in Hippocampus (PMID 35439518)
- Chlorpyrifos affects memory (PMID 30497708)
- kaempferol inhibits the reaction [Chlorpyrifos affects memory] (PMID 30497708)
- Chlorpyrifos affects metabolic process, in Plasma (PMID 32179266)
- [Chlorpyrifos affects metabolic process] which results in decreased abundance of Alanine, in Plasma (PMID 32179266)
- [Chlorpyrifos affects metabolic process] which results in decreased abundance of Citric Acid, in Plasma (PMID 32179266)
- [Chlorpyrifos affects metabolic process] which results in decreased abundance of Glucose, in Plasma (PMID 32179266)
- [Chlorpyrifos affects metabolic process] which results in decreased abundance of Glutamine, in Plasma (PMID 32179266)
- [Chlorpyrifos affects metabolic process] which results in decreased abundance of Lactic Acid, in Plasma (PMID 32179266)
- [Chlorpyrifos affects metabolic process] which results in decreased abundance of Leucine, in Plasma (PMID 32179266)
- [Chlorpyrifos affects metabolic process] which results in decreased abundance of Serine, in Plasma (PMID 32179266)
- [Chlorpyrifos affects metabolic process] which results in increased abundance of Fatty Acids, in Plasma (PMID 32179266)
- [Chlorpyrifos affects metabolic process] which results in increased plasma lipoprotein particle assembly, in Plasma (PMID 32179266)
- Chlorpyrifos results in increased micturition, in Urine (PMID 29471072)
- Chlorpyrifos results in increased mitochondrial depolarization, in Fetus, Mesencephalon, Dopaminergic Neurons, Cell Line, Transformed, Mitochondrial Membranes (PMID 29859868)
- STAT1 protein affects the reaction [Chlorpyrifos results in increased mitochondrial depolarization], in Fetus, Mesencephalon, Dopaminergic Neurons, Cell Line, Transformed, Mitochondrial Membranes (PMID 29859868)
- Chlorpyrifos results in decreased mitochondrial electron transport, succinate to ubiquinone, in Liver, Mitochondria, Liver (PMID 36269219)
- Chlorpyrifos results in decreased mitochondrial electron transport, ubiquinol to cytochrome c, in Liver, Mitochondria, Liver (PMID 36269219)
- [Chlorpyrifos affects post-embryonic digestive tract morphogenesis] which results in decreased morphogenesis of an epithelium, in Gastrointestinal Tract (PMID 25643018)
- Chlorpyrifos affects motor behavior (PMID 30267645)
- diphenyldiselenide inhibits the reaction [Chlorpyrifos affects motor behavior] (PMID 30267645)
- [Chlorpyrifos co-treated with Dimethoate] results in increased necrotic cell death, in Uterus (PMID 39419344)
- Berberine inhibits the reaction [Chlorpyrifos results in increased negative regulation of autophagy], in Hippocampus (PMID 35439518)
- Chlorpyrifos results in increased negative regulation of autophagy, in Hippocampus (PMID 35439518)
- Chlorpyrifos results in increased negative regulation of epinephrine secretion, in Serum (PMID 31400786)
- Dietary Fats inhibits the reaction [Chlorpyrifos results in increased negative regulation of epinephrine secretion], in Serum (PMID 31400786)
- Chlorpyrifos results in increased negative regulation of estradiol secretion, in Serum (PMID 26518068)
- [Chlorpyrifos results in increased negative regulation of estradiol secretion] which results in decreased secretion of Estradiol, in Serum (PMID 26518068)
- Chlorpyrifos results in increased negative regulation of glutathione peroxidase activity, in Liver (PMID 29667781)
- Chlorpyrifos results in increased negative regulation of glutathione peroxidase activity, in Testis (PMID 31823260)
- Plant Extracts inhibits the reaction [Chlorpyrifos results in increased negative regulation of glutathione peroxidase activity], in Testis (PMID 31823260)
- Polylactic Acid-Polyglycolic Acid Copolymer promotes the reaction [Quercetin inhibits the reaction [Chlorpyrifos results in increased negative regulation of glutathione peroxidase activity]], in Liver (PMID 29667781)
- Quercetin inhibits the reaction [Chlorpyrifos results in increased negative regulation of glutathione peroxidase activity], in Liver (PMID 29667781)
- Chlorpyrifos inhibits the reaction [[Phenylephrine results in increased regulation of systemic arterial blood pressure by baroreceptor feedback] which results in increased negative regulation of heart rate], in Cardiovascular System (PMID 29471072)
- Chlorpyrifos inhibits the reaction [[Potassium Cyanide results in increased regulation of systemic arterial blood pressure by chemoreceptor signaling] which results in increased negative regulation of heart rate], in Cardiovascular System (PMID 29471072)
- Chlorpyrifos results in increased negative regulation of immunoglobulin production, in Blood (PMID 29667781)
- Polylactic Acid-Polyglycolic Acid Copolymer promotes the reaction [Quercetin inhibits the reaction [Chlorpyrifos results in increased negative regulation of immunoglobulin production]], in Blood (PMID 29667781)
- Quercetin inhibits the reaction [Chlorpyrifos results in increased negative regulation of immunoglobulin production], in Blood (PMID 29667781)
- Chlorpyrifos results in increased negative regulation of leukocyte migration, in Immune System (PMID 29667781)
- Polylactic Acid-Polyglycolic Acid Copolymer promotes the reaction [Quercetin inhibits the reaction [Chlorpyrifos results in increased negative regulation of leukocyte migration]], in Immune System (PMID 29667781)
- Quercetin inhibits the reaction [Chlorpyrifos results in increased negative regulation of leukocyte migration], in Immune System (PMID 29667781)
- Chlorpyrifos results in increased negative regulation of lipid catabolic process, in Testis (PMID 38522820)
- Chlorpyrifos results in increased negative regulation of organ growth, in Testis (PMID 31823260)
- Plant Extracts inhibits the reaction [Chlorpyrifos results in increased negative regulation of organ growth], in Testis (PMID 31823260)
- Chlorpyrifos results in increased negative regulation of progesterone secretion, in Serum (PMID 26518068)
- [Chlorpyrifos results in increased negative regulation of progesterone secretion] which results in decreased secretion of Progesterone, in Serum (PMID 26518068)
- [Chlorpyrifos co-treated with carbendazim] results in increased negative regulation of superoxide dismutase activity, in Liver (PMID 27268782)
- [Chlorpyrifos co-treated with carbendazim] results in increased negative regulation of superoxide dismutase activity, in Kidney (PMID 27268782)
- [Chlorpyrifos co-treated with carbendazim] results in increased negative regulation of superoxide dismutase activity, in Spleen (PMID 27268782)
- Chlorpyrifos results in increased negative regulation of superoxide dismutase activity, in Liver (PMID 27268782, 29667781)
- Chlorpyrifos results in increased negative regulation of superoxide dismutase activity, in Testis (PMID 31823260)
- Chlorpyrifos results in increased negative regulation of superoxide dismutase activity, in Kidney (PMID 27268782)
- Chlorpyrifos results in increased negative regulation of superoxide dismutase activity, in Spleen (PMID 27268782)
- Plant Extracts inhibits the reaction [Chlorpyrifos results in increased negative regulation of superoxide dismutase activity], in Testis (PMID 31823260)
- Polylactic Acid-Polyglycolic Acid Copolymer promotes the reaction [Quercetin inhibits the reaction [Chlorpyrifos results in increased negative regulation of superoxide dismutase activity]], in Liver (PMID 29667781)
- Quercetin inhibits the reaction [Chlorpyrifos results in increased negative regulation of superoxide dismutase activity], in Liver (PMID 29667781)
- Chlorpyrifos results in increased negative regulation of testosterone secretion, in Serum (PMID 31400786)
- Chlorpyrifos results in increased negative regulation of testosterone secretion, in Blood (PMID 31823260)
- Dietary Fats inhibits the reaction [Chlorpyrifos results in increased negative regulation of testosterone secretion], in Serum (PMID 31400786)
- Plant Extracts inhibits the reaction [Chlorpyrifos results in increased negative regulation of testosterone secretion], in Blood (PMID 31823260)
- Chlorpyrifos results in increased negative regulation of voltage-gated calcium channel activity, in PC12 Cells (PMID 24913802)
- Chlorpyrifos results in increased negative regulation of voltage-gated calcium channel activity, in Brain, Cells, Cultured (PMID 26187449)
- kaempferol inhibits the reaction [Chlorpyrifos affects neuron cellular homeostasis], in CA1 Region, Hippocampal (PMID 30497708)
- Chlorpyrifos results in increased nitric oxide biosynthetic process, in Brain (PMID 28373059)
- Chlorpyrifos results in increased nitric oxide biosynthetic process, in Ovary (PMID 28373059)
- Chlorpyrifos results in increased nitric oxide biosynthetic process, in Uterus (PMID 28373059)
- gingerol inhibits the reaction [Chlorpyrifos results in increased nitric oxide biosynthetic process], in Brain (PMID 28373059)
- gingerol inhibits the reaction [Chlorpyrifos results in increased nitric oxide biosynthetic process], in Ovary (PMID 28373059)
- gingerol inhibits the reaction [Chlorpyrifos results in increased nitric oxide biosynthetic process], in Uterus (PMID 28373059)
- 3-(indol-3-yl)propionic acid inhibits the reaction [[Chlorpyrifos affects nitric oxide metabolic process] which results in increased abundance of Nitric Oxide], in Hypothalamus (PMID 34678318)
- 3-(indol-3-yl)propionic acid inhibits the reaction [[Chlorpyrifos affects nitric oxide metabolic process] which results in increased abundance of Nitric Oxide], in Epididymis (PMID 34678318)
- 3-(indol-3-yl)propionic acid inhibits the reaction [[Chlorpyrifos affects nitric oxide metabolic process] which results in increased abundance of Nitric Oxide], in Testis (PMID 34678318)
- Acetylcysteine inhibits the reaction [[Chlorpyrifos affects nitric oxide metabolic process] which results in increased abundance of Nitric Oxide], in Serum (PMID 34425170)
- Chlorpyrifos affects nitric oxide metabolic process, in Brain (PMID 32006337)
- Chlorpyrifos affects nitric oxide metabolic process, in Hypothalamus (PMID 34678318)
- Chlorpyrifos affects nitric oxide metabolic process, in Epididymis (PMID 34678318)
- Chlorpyrifos affects nitric oxide metabolic process, in Testis (PMID 34678318)
- Chlorpyrifos affects nitric oxide metabolic process, in Serum (PMID 34425170, 39419344)
- Chlorpyrifos affects nitric oxide metabolic process, in Brain Stem (PMID 38042398)
- Chlorpyrifos affects nitric oxide metabolic process, in Kidney (PMID 38849050)
- [Chlorpyrifos affects nitric oxide metabolic process] which results in increased abundance of Nitrates, in Brain Stem (PMID 38042398)
- [Chlorpyrifos affects nitric oxide metabolic process] which results in increased abundance of Nitric Oxide, in Brain (PMID 32006337)
- [Chlorpyrifos affects nitric oxide metabolic process] which results in increased abundance of Nitric Oxide, in Hypothalamus (PMID 34678318)
- [Chlorpyrifos affects nitric oxide metabolic process] which results in increased abundance of Nitric Oxide, in Epididymis (PMID 34678318)
- [Chlorpyrifos affects nitric oxide metabolic process] which results in increased abundance of Nitric Oxide, in Testis (PMID 34678318)
- [Chlorpyrifos affects nitric oxide metabolic process] which results in increased abundance of Nitric Oxide, in Serum (PMID 34425170, 39419344)
- [Chlorpyrifos affects nitric oxide metabolic process] which results in increased abundance of Nitric Oxide, in Kidney (PMID 27268782, 38849050)
- [Chlorpyrifos affects nitric oxide metabolic process] which results in increased abundance of Nitric Oxide, in Spleen (PMID 27268782)
- [Chlorpyrifos affects nitric oxide metabolic process] which results in increased abundance of Nitric Oxide, in Liver (PMID 27268782)
- [Chlorpyrifos affects nitric oxide metabolic process] which results in increased abundance of Nitric Oxide, in Brain Stem (PMID 38042398)
- [Chlorpyrifos affects nitric oxide metabolic process] which results in increased abundance of Nitrites, in Brain Stem (PMID 38042398)
- [[Chlorpyrifos co-treated with carbendazim] affects nitric oxide metabolic process] which results in increased abundance of Nitric Oxide, in Liver (PMID 27268782)
- [[Chlorpyrifos co-treated with carbendazim] affects nitric oxide metabolic process] which results in increased abundance of Nitric Oxide, in Kidney (PMID 27268782)
- [[Chlorpyrifos co-treated with carbendazim] affects nitric oxide metabolic process] which results in increased abundance of Nitric Oxide, in Spleen (PMID 27268782)
- Chlorpyrifos promotes the reaction [[cypermethrin affects nitric oxide metabolic process] which results in increased abundance of Nitric Oxide], in Brain (PMID 32006337)
- cypermethrin promotes the reaction [[Chlorpyrifos affects nitric oxide metabolic process] which results in increased abundance of Nitric Oxide], in Brain (PMID 32006337)
